manganese sulfate
Rattus, Comparative Toxicogenomics Database, MeSH C039798

Manganese sulfate results in decreased expression of mRNA:
- GLUL, MT1A (PMID 15894815)

Manganese sulfate results in decreased expression of protein:
- GLUL (PMID 15894815)

Manganese sulfate results in increased expression of mRNA:
- GLUL (PMID 15894815)
